A KEGG ortholog group

Pathways:
* Viral genome structure (map03230)
* Human T-cell leukemia virus 1 infection (map05166)

Functional classification:
* KEGG Orthology (KO) > Brite Hierarchies > Protein families: signaling and cellular processes > Glycosaminoglycan binding proteins
* KEGG Orthology (KO) > Brite Hierarchies > Viral protein families > Viral proteins
* Glycosaminoglycan binding proteins > Heparan sulfate / Heparin > Microbial pathogens
* Viral proteins > ssRNA-RT viruses > Human T-cell leukemia virus
* Virus entry [br03220.html] > Viral entry protein - human receptor protein interactions
* Virus entry [br03220.html] > Viral entry protein - non-protein receptor interactions

This ortholog is HTLV envelope surface glycoprotein gp46.
KEGG ortholog K24862
Symbol: gp46

References:
* Jones KS et al. Molecular aspects of HTLV-1 entry: functional domains of the HTLV-1 surface subunit (SU) and their relationships to the entry receptors. Viruses 3:794-810 (2011) PMID:21994754
